men1 (ZFIN:ZDB-GENE-991110-12)
Organism: Danio rerio
Type: Gene Ontology causal activity model

Annotated activities:
- men1 acts causally upstream of or within negative regulation of DNA-templated transcription [direct assay: PMID 10818209]
- men1 has protein binding [physical interaction: PMID 10818209]